Lipid metabolism enabled by hnrnpa1b Drer
Organism: Danio rerio
Type: Gene Ontology causal activity model
Gene products: hnrnpa1a, hnrnpa1b

Activities:
1. activity of hnrnpa1b [mutant phenotype: PMID 42306302]
   is causally upstream of or within lipid metabolic process [mutant phenotype: PMID 42306302]
2. activity of hnrnpa1a [mutant phenotype: PMID 42306302]
   is causally upstream of or within lipid metabolic process [mutant phenotype: PMID 42306302]